sodium arsenite (part 4 of 17)
Rattus norvegicus, Comparative Toxicogenomics Database, MeSH C017947

- Ellagic Acid inhibits the reaction [sodium arsenite results in decreased expression of GPX1 mRNA] (PMID 29935397)
- Sodium Selenite inhibits the reaction [sodium arsenite results in increased expression of GPX1 mRNA] (PMID 23603382)
- sodium arsenite promotes the reaction [SHC1 protein modified form binds to GRB2 protein] (PMID 9710602)
- [sodium arsenite results in increased phosphorylation of SHC1 protein] promotes the reaction [SHC1 protein modified form binds to GRB2 protein] (PMID 9710602)
- sodium arsenite results in decreased methylation of and results in decreased acetylation of GRIA2 promoter (PMID 38578163)
- Curcumin inhibits the reaction [sodium arsenite results in decreased expression of GRIN1 mRNA] (PMID 29723552)
- Curcumin inhibits the reaction [sodium arsenite results in decreased expression of GRIN1 protein] (PMID 29723552)
- Curcumin inhibits the reaction [sodium arsenite results in decreased expression of GRIN2A mRNA] (PMID 29723552)
- Curcumin inhibits the reaction [sodium arsenite results in decreased expression of GRIN2A protein] (PMID 29723552)
- sodium arsenite results in decreased methylation of and results in decreased acetylation of GRM1 promoter (PMID 38578163)
- Sodium Fluoride promotes the reaction [sodium arsenite results in decreased expression of GRM5 mRNA] (PMID 24759735)
- Sodium Fluoride promotes the reaction [sodium arsenite results in decreased expression of GRM5 protein] (PMID 24759735)
- [Ascorbic Acid co-treated with alpha-Tocopherol] inhibits the reaction [sodium arsenite results in increased expression of GSDMA mRNA] (PMID 37704839)
- N-(1,2,3,5,6,7-hexahydro-S-indacen-4-ylcarbamoyl)-4-(2-hydroxy-2-propanyl)-2-furansulfonamide inhibits the reaction [sodium arsenite results in increased expression of GSDMD protein] (PMID 38564859)
- [sodium arsenite results in increased abundance of Arsenic] which results in increased expression of GSDMD protein (PMID 38056122)
- sodium arsenite results in increased expression of and results in decreased ubiquitination of GSDMD protein (PMID 34920032)
- sodium arsenite results in increased expression of and results in increased cleavage of GSDMD protein (PMID 34920032, 38564859)
- 2-(4-morpholinyl)-8-phenyl-4H-1-benzopyran-4-one inhibits the reaction [Curcumin inhibits the reaction [sodium arsenite results in decreased phosphorylation of GSK3B protein]] (PMID 29723552)
- 4,4',4''-(4-propyl-((1)H)-pyrazole-1,3,5-triyl) tris-phenol inhibits the reaction [[sodium arsenite results in increased abundance of Arsenic] which results in increased expression of GSK3B protein] (PMID 35993674)
- Curcumin inhibits the reaction [sodium arsenite results in decreased phosphorylation of GSK3B protein] (PMID 27966075, 29723552)
- IL1RN protein inhibits the reaction [[sodium arsenite results in increased abundance of Arsenic] which results in increased expression of GSK3B protein] (PMID 35993674)
- [sodium arsenite results in increased abundance of Arsenic] which results in increased expression of GSK3B protein (PMID 35993674)
- Ascorbic Acid inhibits the reaction [sodium arsenite results in decreased activity of GSR protein] (PMID 23194016)
- Ascorbic Acid inhibits the reaction [sodium arsenite results in decreased expression of GSR protein] (PMID 19429265)
- Calcium affects the reaction [sodium arsenite results in decreased activity of GSR protein] (PMID 24184500)
- [Calcium co-treated with Zinc] affects the reaction [monoisoamyl-2,3-dimercaptosuccinate affects the reaction [sodium arsenite results in decreased activity of GSR protein]] (PMID 24184500)
- [Calcium co-treated with Zinc] affects the reaction [sodium arsenite results in decreased activity of GSR protein] (PMID 24184500)
- Curcumin analog inhibits the reaction [sodium arsenite results in decreased activity of GSR protein] (PMID 24347089)
- Curcumin inhibits the reaction [sodium arsenite results in decreased activity of GSR protein] (PMID 24347089)
- Dichlorvos inhibits the reaction [sodium arsenite results in increased activity of GSR protein] (PMID 25895260)
- ebselen inhibits the reaction [sodium arsenite results in decreased activity of GSR protein] (PMID 30558456)
- Grape Seed Extract inhibits the reaction [sodium arsenite results in decreased activity of GSR protein] (PMID 21605584)
- lead acetate promotes the reaction [sodium arsenite results in decreased activity of GSR protein] (PMID 30510688)
- Lithium Carbonate promotes the reaction [sodium arsenite results in decreased activity of GSR protein] (PMID 28988373)
- Melatonin inhibits the reaction [sodium arsenite results in decreased activity of GSR protein] (PMID 16931443)
- Melatonin inhibits the reaction [sodium arsenite results in increased activity of GSR protein] (PMID 16931443)
- monoisoamyl-2,3-dimercaptosuccinate affects the reaction [sodium arsenite results in decreased activity of GSR protein] (PMID 24184500)
- monoisoamyl-2,3-dimercaptosuccinate inhibits the reaction [sodium arsenite results in decreased activity of GSR protein] (PMID 23644418)
- p-coumaric acid inhibits the reaction [sodium arsenite results in decreased activity of GSR protein] (PMID 23194016)
- Quercetin analog inhibits the reaction [sodium arsenite results in decreased activity of GSR protein] (PMID 20371363)
- Quercetin inhibits the reaction [sodium arsenite results in decreased activity of GSR protein] (PMID 25539033)
- sodium arsenite inhibits the reaction [Acetaminophen results in decreased activity of GSR protein] (PMID 19932728)
- sodium arsenite inhibits the reaction [Dichlorvos results in increased activity of GSR protein] (PMID 25895260)
- sodium arsenite promotes the reaction [lead acetate results in decreased activity of GSR protein] (PMID 30510688)
- sodium arsenite promotes the reaction [Lithium Carbonate results in decreased activity of GSR protein] (PMID 28988373)
- Taurine inhibits the reaction [sodium arsenite results in decreased activity of GSR protein] (PMID 19616567)
- Taurine inhibits the reaction [sodium arsenite results in decreased expression of GSR protein] (PMID 19429265)
- Taurine inhibits the reaction [sodium arsenite results in increased activity of GSR protein] (PMID 19672740)
- thymoquinone inhibits the reaction [sodium arsenite results in decreased activity of GSR protein] (PMID 30558456)
- Zinc affects the reaction [sodium arsenite results in decreased activity of GSR protein] (PMID 24184500)
- [sodium arsenite results in increased abundance of Arsenic] which affects the expression of GSTK1 mRNA (PMID 33171135)
- [sodium arsenite results in increased abundance of Arsenic] which results in increased expression of GSTK1 mRNA (PMID 33127376)
- GSTP1 protein results in decreased susceptibility to sodium arsenite (PMID 11455017)
- Vinyl Compounds analog promotes the reaction [sodium arsenite results in increased expression of GSTP1 mRNA] (PMID 21621526)
- [[sodium arsenite results in increased abundance of Arsenic] which co-treated with Zinc deficiency] results in increased expression of H2AX protein (PMID 31542844)
- Ozone inhibits the reaction [sodium arsenite results in increased expression of HAVCR1 mRNA] (PMID 36437433)
- Gefitinib inhibits the reaction [HBEGF protein inhibits the reaction [sodium arsenite results in decreased secretion of HBEGF protein]] (PMID 29228391)
- Gefitinib inhibits the reaction [HBEGF protein inhibits the reaction [sodium arsenite results in increased expression of and results in increased secretion of and results in increased activity of MMP9 protein]] (PMID 29228391)
- HBEGF protein inhibits the reaction [sodium arsenite results in decreased expression of HBEGF protein] (PMID 29228391)
- HBEGF protein inhibits the reaction [sodium arsenite results in decreased secretion of HBEGF protein] (PMID 29228391)
- HBEGF protein inhibits the reaction [sodium arsenite results in increased expression of and results in increased secretion of and results in increased activity of MMP9 protein] (PMID 29228391)
- HBEGF protein inhibits the reaction [sodium arsenite results in increased expression of MMP9 protein] (PMID 29228391)
- Sodium Selenite inhibits the reaction [sodium arsenite results in decreased expression of HDAC3 mRNA] (PMID 39354181)
- Sodium Selenite inhibits the reaction [sodium arsenite results in decreased expression of HDAC6 mRNA] (PMID 39354181)
- Sodium Selenite inhibits the reaction [sodium arsenite results in decreased expression of HDAC6 protein] (PMID 39354181)
- Methylnitrosourea promotes the reaction [sodium arsenite results in increased phosphorylation of HIF1A protein] (PMID 38977090)
- sodium arsenite promotes the reaction [Methylnitrosourea results in increased phosphorylation of HIF1A protein] (PMID 38977090)
- Methylnitrosourea promotes the reaction [sodium arsenite results in increased expression of HK2 protein] (PMID 38977090)
- Acetylcysteine inhibits the reaction [sodium arsenite results in increased expression of HMOX1 mRNA] (PMID 27151894)
- carvacrol inhibits the reaction [sodium arsenite results in decreased expression of HMOX1 mRNA] (PMID 39318027)
- coenzyme Q10 inhibits the reaction [sodium arsenite results in decreased expression of HMOX1 mRNA] (PMID 27174133)
- Curcumin inhibits the reaction [sodium arsenite results in decreased expression of HMOX1 protein] (PMID 24952339, 27966075)
- Cycloheximide inhibits the reaction [sodium arsenite results in increased expression of HMOX1 protein] (PMID 12472888)
- Dimethyl Sulfoxide inhibits the reaction [sodium arsenite results in increased expression of HMOX1 mRNA] (PMID 15689417)
- ferrous citrate promotes the reaction [sodium arsenite results in increased expression of HMOX1 protein] (PMID 20633106)
- HMOX1 protein results in decreased susceptibility to sodium arsenite (PMID 15689417)
- [lead chloride co-treated with Cadmium Chloride co-treated with Mercuric Chloride co-treated with sodium arsenite] results in decreased expression of HMOX1 protein (PMID 36646412)
- Melatonin inhibits the reaction [[sodium arsenite results in increased abundance of Arsenic] which results in decreased expression of HMOX1 protein] (PMID 38229313)
- Melatonin inhibits the reaction [sodium arsenite results in increased expression of HMOX1 protein] (PMID 17645694, 18715270)
- Melatonin promotes the reaction [[sodium arsenite results in increased abundance of Arsenic] which results in increased expression of HMOX1 protein] (PMID 35598369)
- naringin inhibits the reaction [sodium arsenite results in decreased expression of HMOX1 mRNA] (PMID 27174133)
- N(G)-nitroarginine-4-nitroanilide analog inhibits the reaction [sodium arsenite results in increased expression of HMOX1 mRNA] (PMID 15689417)
- pyrazolanthrone inhibits the reaction [sodium arsenite results in increased expression of HMOX1 mRNA] (PMID 12637567)
- Silybin inhibits the reaction [sodium arsenite results in decreased expression of HMOX1] (PMID 24062023)
- sodium arsenite promotes the reaction [ferrous citrate results in increased expression of HMOX1 protein] (PMID 20633106)
- [[sodium arsenite results in increased abundance of Arsenic] which co-treated with Zinc deficiency] results in increased expression of HMOX1 mRNA (PMID 31542844)
- [sodium arsenite results in increased abundance of Arsenic] which results in decreased expression of HMOX1 protein (PMID 38229313)
- [sodium arsenite results in increased abundance of Arsenic] which results in increased expression of HMOX1 mRNA (PMID 31542844)
- [sodium arsenite results in increased abundance of arsenite] which results in increased expression of HMOX1 mRNA (PMID 31272005)
- Sodium Selenite inhibits the reaction [[lead chloride co-treated with Cadmium Chloride co-treated with Mercuric Chloride co-treated with sodium arsenite] results in decreased expression of HMOX1 protein] (PMID 36646412)
- Sodium Selenite inhibits the reaction [sodium arsenite results in increased expression of HMOX1 protein] (PMID 23603382)
- Vinyl Compounds analog promotes the reaction [sodium arsenite results in increased expression of HMOX1 mRNA] (PMID 21621526)
- [zinc chloride co-treated with Sodium Selenite] inhibits the reaction [[lead chloride co-treated with Cadmium Chloride co-treated with Mercuric Chloride co-treated with sodium arsenite] results in decreased expression of HMOX1 protein] (PMID 36646412)
- Zinc deficiency inhibits the reaction [[sodium arsenite results in increased abundance of Arsenic] which results in increased expression of HMOX1 mRNA] (PMID 31542844)
- [Ascorbic Acid co-treated with alpha-Tocopherol] inhibits the reaction [sodium arsenite results in decreased expression of HNRNPCL1 mRNA] (PMID 37704839)
- HNRNPD affects the reaction [sodium arsenite affects the expression of MIR155 mRNA] (PMID 38423337)
- HNRNPD affects the reaction [sodium arsenite affects the expression of SOD1 protein] (PMID 38423337)
- HNRNPD affects the susceptibility to sodium arsenite (PMID 38423337)
- [HNRNPD results in decreased susceptibility to sodium arsenite] which results in decreased expression of MIR155 mRNA (PMID 38423337)
- [HNRNPD results in increased susceptibility to sodium arsenite] which results in increased expression of SOD1 protein (PMID 38423337)
- Glutathione inhibits the reaction [sodium arsenite results in decreased activity of HSD17B1 protein] (PMID 20580664)
- Sodium Selenite inhibits the reaction [sodium arsenite results in decreased expression of HSD17B1 mRNA] (PMID 39354181)
- Sodium Selenite inhibits the reaction [sodium arsenite results in decreased expression of HSD3B mRNA] (PMID 39354181)
- Glutathione inhibits the reaction [sodium arsenite results in decreased activity of HSD3B1 protein] (PMID 20580664)
- Benzo(a)pyrene promotes the reaction [sodium arsenite results in increased expression of HSP90AB1 protein] (PMID 16456883)
- sodium arsenite promotes the reaction [Benzo(a)pyrene results in increased expression of HSP90AB1 protein] (PMID 16456883)
- chelerythrine inhibits the reaction [sodium arsenite results in increased expression of HSPA1A protein] (PMID 12690470)
- sodium arsenite inhibits the reaction [Cisplatin results in decreased expression of HSPA1A protein] (PMID 12690470)
- zingerone inhibits the reaction [sodium arsenite results in increased expression of HSPA5 mRNA] (PMID 38897041)
- Quercetin inhibits the reaction [sodium arsenite results in increased expression of HSPA8 protein] (PMID 10216529)
- [sodium arsenite results in increased expression of HSPA8 protein] which results in decreased chemical synthesis of Nitric Oxide (PMID 10216529)
- [Ascorbic Acid co-treated with alpha-Tocopherol] inhibits the reaction [sodium arsenite results in decreased expression of HSPB1 mRNA] (PMID 37704839)
- HSPB1 protein results in decreased susceptibility to sodium arsenite (PMID 8917706)
- MK2i peptide inhibits the reaction [sodium arsenite results in increased phosphorylation of HSPB1 protein] (PMID 20864298)
- SB 203580 inhibits the reaction [sodium arsenite results in increased phosphorylation of HSPB1 protein] (PMID 20864298)
- sodium arsenite inhibits the reaction [Acetaminophen results in decreased expression of HTR2A mRNA] (PMID 25128769)
- [alpha-Tocopherol co-treated with Ascorbic Acid] inhibits the reaction [sodium arsenite results in increased expression of ICAM1 protein] (PMID 39325335)
- Atorvastatin inhibits the reaction [sodium arsenite results in increased expression of ICAM1 protein] (PMID 25058445)
- mecobalamin inhibits the reaction [[sodium arsenite results in increased abundance of Arsenic] which results in increased expression of IFNG protein] (PMID 33739591)
- [sodium arsenite results in increased abundance of Arsenic] which results in increased expression of IFNG protein (PMID 33739591)
- IGF2BP2 promotes the reaction [sodium arsenite results in increased phosphorylation of SMAD2 protein] (PMID 38714084)
- IGF2BP2 promotes the reaction [sodium arsenite results in increased phosphorylation of SMAD3 protein] (PMID 38714084)
- IGF2BP2 protein promotes the reaction [sodium arsenite results in increased methylation of TGFB1 mRNA] (PMID 38714084)
- [IGF2BP2 protein promotes the reaction [sodium arsenite results in increased methylation of TGFB1 mRNA]] which results in increased expression of TGFB1 protein (PMID 38714084)
- IGF2BP2 protein promotes the reaction [sodium arsenite results in increased stability of TGFB1 mRNA] (PMID 38714084)
- sodium arsenite promotes the reaction [IGF2BP2 protein binds to TGFB1 mRNA] (PMID 38714084)
- [sodium arsenite co-treated with Cadmium Chloride co-treated with lead acetate] results in decreased expression of IHH protein (PMID 23604592)
- PS1145 inhibits the reaction [sodium arsenite results in increased phosphorylation of IKBKB protein] (PMID 19616567)
- pyrazolanthrone inhibits the reaction [sodium arsenite results in increased phosphorylation of IKBKB protein] (PMID 19616567)
- SB 203580 inhibits the reaction [sodium arsenite results in increased phosphorylation of IKBKB protein] (PMID 19616567)
- Taurine inhibits the reaction [sodium arsenite results in increased phosphorylation of IKBKB protein] (PMID 19616567)
- [alpha-Tocopherol co-treated with Ascorbic Acid] inhibits the reaction [sodium arsenite results in increased expression of IL1 protein] (PMID 39325335)
- Calcitriol inhibits the reaction [sodium arsenite results in decreased secretion of IL10 protein] (PMID 39771102)
- ethyl 6-(N-(2-chloro-4-fluorophenyl)sulfamoyl)cyclohex-1-ene-1-carboxylate inhibits the reaction [sodium arsenite results in decreased expression of IL10 protein] (PMID 39083929)
- ethyl 6-(N-(2-chloro-4-fluorophenyl)sulfamoyl)cyclohex-1-ene-1-carboxylate inhibits the reaction [sodium arsenite results in decreased secretion of IL10 protein] (PMID 39771102)
- Ginkgo biloba extract inhibits the reaction [sodium arsenite results in increased expression of IL10 protein] (PMID 34251737)
- [sodium arsenite co-treated with Lipopolysaccharides] results in increased expression of IL10 mRNA (PMID 33766721)
- Ginkgo biloba extract inhibits the reaction [sodium arsenite results in increased expression of IL17A protein] (PMID 34251737)
- N-(1,2,3,5,6,7-hexahydro-S-indacen-4-ylcarbamoyl)-4-(2-hydroxy-2-propanyl)-2-furansulfonamide inhibits the reaction [[sodium arsenite results in increased abundance of Arsenic] which results in increased expression of IL18 protein] (PMID 39657381)
- N-(1,2,3,5,6,7-hexahydro-S-indacen-4-ylcarbamoyl)-4-(2-hydroxy-2-propanyl)-2-furansulfonamide inhibits the reaction [sodium arsenite results in increased expression of IL18 protein] (PMID 38564859)
- [sodium arsenite results in increased abundance of Arsenic] which results in increased expression of IL18 protein (PMID 38056122, 39657381)
- 4,4',4''-(4-propyl-((1)H)-pyrazole-1,3,5-triyl) tris-phenol inhibits the reaction [[sodium arsenite results in increased abundance of Arsenic] which results in increased expression of IL1A protein] (PMID 35993674)
- [sodium arsenite results in increased abundance of Arsenic] which results in increased expression of IL1A protein (PMID 35993674)
- 4,4',4''-(4-propyl-((1)H)-pyrazole-1,3,5-triyl) tris-phenol inhibits the reaction [[sodium arsenite results in increased abundance of Arsenic] which results in increased expression of IL1B protein] (PMID 35993674)
- acetovanillone inhibits the reaction [sodium arsenite results in increased expression of IL1B protein] (PMID 39201564)
- Acetylcarnitine inhibits the reaction [sodium arsenite results in increased expression of IL1B protein] (PMID 29278859)
- [alpha-Tocopherol co-treated with Ascorbic Acid] inhibits the reaction [sodium arsenite results in increased secretion of IL1B protein] (PMID 39325335)
- Atorvastatin inhibits the reaction [sodium arsenite results in increased expression of IL1B protein] (PMID 25058445)
- Calcitriol inhibits the reaction [sodium arsenite results in increased secretion of IL1B protein] (PMID 39771102)
- carvacrol inhibits the reaction [sodium arsenite results in increased expression of IL1B mRNA] (PMID 39318027)
- Dietary Fats promotes the reaction [sodium arsenite results in increased expression of IL1B protein] (PMID 38042275)
- Ellagic Acid inhibits the reaction [sodium arsenite results in increased expression of IL1B protein] (PMID 29455002, 29864931)
- ethyl 6-(N-(2-chloro-4-fluorophenyl)sulfamoyl)cyclohex-1-ene-1-carboxylate inhibits the reaction [sodium arsenite results in increased expression of IL1B protein] (PMID 36988786, 39083929)
- ethyl 6-(N-(2-chloro-4-fluorophenyl)sulfamoyl)cyclohex-1-ene-1-carboxylate inhibits the reaction [sodium arsenite results in increased secretion of IL1B protein] (PMID 39771102)
- Grape Seed Extract inhibits the reaction [sodium arsenite results in increased expression of IL1B protein] (PMID 21605584)
- Hesperidin inhibits the reaction [sodium arsenite results in increased expression of IL1B protein] (PMID 30066062)
- Matrines inhibits the reaction [sodium arsenite results in increased expression of IL1B protein] (PMID 39201564)
- N-(1,2,3,5,6,7-hexahydro-S-indacen-4-ylcarbamoyl)-4-(2-hydroxy-2-propanyl)-2-furansulfonamide inhibits the reaction [[sodium arsenite results in increased abundance of Arsenic] which results in increased expression of IL1B protein] (PMID 39657381)
- N-(1,2,3,5,6,7-hexahydro-S-indacen-4-ylcarbamoyl)-4-(2-hydroxy-2-propanyl)-2-furansulfonamide inhibits the reaction [sodium arsenite results in increased expression of IL1B protein] (PMID 38564859)
- p-coumaric acid inhibits the reaction [sodium arsenite results in increased expression of IL1B mRNA] (PMID 24497207)
- [sodium arsenite co-treated with Lipopolysaccharides] results in increased expression of IL1B mRNA (PMID 33766721)
- [sodium arsenite co-treated with Lipopolysaccharides] results in increased expression of IL1B protein (PMID 35963424)
- sodium arsenite inhibits the reaction [Acetaminophen affects the expression of IL1B protein] (PMID 24448467)
- [sodium arsenite results in increased abundance of Arsenic] which results in increased expression of and results in increased secretion of IL1B protein (PMID 39693001)
- [sodium arsenite results in increased abundance of Arsenic] which results in increased expression of IL1B mRNA (PMID 36822304)
- [sodium arsenite results in increased abundance of Arsenic] which results in increased expression of IL1B protein (PMID 35993674, 36822304, 38056122)
- zingerone inhibits the reaction [[sodium arsenite results in increased abundance of Arsenic] which results in increased expression of IL1B mRNA] (PMID 36822304)
- zingerone inhibits the reaction [sodium arsenite results in increased expression of IL1B mRNA] (PMID 38897041)
- 4,4',4''-(4-propyl-((1)H)-pyrazole-1,3,5-triyl) tris-phenol inhibits the reaction [[sodium arsenite results in increased abundance of Arsenic] which results in increased expression of IL1R1 protein] (PMID 35993674)
- IL1RN protein inhibits the reaction [[sodium arsenite results in increased abundance of Arsenic] which results in increased expression of IL1R1 protein] (PMID 35993674)
- [sodium arsenite co-treated with Cadmium Chloride co-treated with lead acetate] results in increased expression of IL1R1 protein (PMID 26396915)
- [sodium arsenite results in increased abundance of Arsenic] which results in increased expression of IL1R1 protein (PMID 35993674)
- IL1RN protein inhibits the reaction [[sodium arsenite results in increased abundance of Arsenic] which results in increased phosphorylation of MAPT protein] (PMID 35993674)
- Acetylcarnitine inhibits the reaction [sodium arsenite results in increased expression of IL6 protein] (PMID 29278859)
- Allopurinol inhibits the reaction [sodium arsenite results in increased expression of IL6 mRNA] (PMID 15689417)
- [alpha-Tocopherol co-treated with Ascorbic Acid] inhibits the reaction [sodium arsenite results in increased expression of IL6 protein] (PMID 39325335)
- [alpha-Tocopherol co-treated with Ascorbic Acid] inhibits the reaction [sodium arsenite results in increased secretion of IL6 protein] (PMID 39325335)
- Atorvastatin inhibits the reaction [sodium arsenite results in increased expression of IL6 protein] (PMID 25058445)
- Calcitriol inhibits the reaction [sodium arsenite results in increased secretion of IL6 protein] (PMID 39771102)
- carvacrol inhibits the reaction [sodium arsenite results in increased expression of IL6 mRNA] (PMID 39318027)
- Curcumin inhibits the reaction [sodium arsenite results in increased expression of IL6 protein] (PMID 31199764)
- Dimethyl Sulfoxide inhibits the reaction [sodium arsenite results in increased expression of IL6 mRNA] (PMID 15689417)
- ebselen inhibits the reaction [sodium arsenite results in increased expression of IL6 protein] (PMID 30558456)
- ethyl 6-(N-(2-chloro-4-fluorophenyl)sulfamoyl)cyclohex-1-ene-1-carboxylate inhibits the reaction [sodium arsenite results in increased expression of IL6 protein] (PMID 36988786, 39083929)
- ethyl 6-(N-(2-chloro-4-fluorophenyl)sulfamoyl)cyclohex-1-ene-1-carboxylate inhibits the reaction [sodium arsenite results in increased secretion of IL6 protein] (PMID 39771102)
- Galactose promotes the reaction [sodium arsenite results in increased expression of IL6 mRNA] (PMID 35259467)
- Ginkgo biloba extract inhibits the reaction [sodium arsenite results in increased expression of IL6 protein] (PMID 34251737)
- Grape Seed Extract inhibits the reaction [sodium arsenite results in increased expression of IL6 protein] (PMID 21605584)
- Hesperidin inhibits the reaction [sodium arsenite results in increased expression of IL6 protein] (PMID 30066062)
- [lead chloride co-treated with Cadmium Chloride co-treated with Mercuric Chloride co-treated with sodium arsenite] results in increased expression of IL6 protein (PMID 36646412)
- N(G)-nitroarginine-4-nitroanilide analog inhibits the reaction [sodium arsenite results in increased expression of IL6 mRNA] (PMID 15689417)
- p-coumaric acid inhibits the reaction [sodium arsenite results in increased expression of IL6 mRNA] (PMID 24497207)
- Plant Extracts inhibits the reaction [sodium arsenite results in increased expression of IL6 protein] (PMID 26085057)
- Polysaccharides inhibits the reaction [sodium arsenite results in increased secretion of IL6 protein] (PMID 31163222)
- SOCS1 protein inhibits the reaction [sodium arsenite results in increased expression of IL6 protein] (PMID 36988786)
- [sodium arsenite results in increased abundance of Arsenic] which results in increased expression of IL6 mRNA (PMID 36822304)
- [Sodium Selenite co-treated with Plant Extracts] inhibits the reaction [sodium arsenite results in increased expression of IL6 protein] (PMID 26085057)
- Sodium Selenite inhibits the reaction [sodium arsenite results in increased expression of IL6 protein] (PMID 26085057)
- Sodium Selenite promotes the reaction [[lead chloride co-treated with Cadmium Chloride co-treated with Mercuric Chloride co-treated with sodium arsenite] results in increased expression of IL6 protein] (PMID 36646412)
- Succimer inhibits the reaction [sodium arsenite results in increased secretion of IL6 protein] (PMID 31163222)
- thymoquinone inhibits the reaction [sodium arsenite results in increased expression of IL6 protein] (PMID 30558456)
- zinc chloride inhibits the reaction [Sodium Selenite promotes the reaction [[lead chloride co-treated with Cadmium Chloride co-treated with Mercuric Chloride co-treated with sodium arsenite] results in increased expression of IL6 protein]] (PMID 36646412)
- zingerone inhibits the reaction [[sodium arsenite results in increased abundance of Arsenic] which results in increased expression of IL6 mRNA] (PMID 36822304)
- zingerone inhibits the reaction [sodium arsenite results in increased expression of IL6 mRNA] (PMID 38897041)
- Exenatide inhibits the reaction [[sodium arsenite results in increased abundance of Arsenic] inhibits the reaction [Glucose results in increased secretion of INS1 protein]] (PMID 39657381)
- N-(1,2,3,5,6,7-hexahydro-S-indacen-4-ylcarbamoyl)-4-(2-hydroxy-2-propanyl)-2-furansulfonamide inhibits the reaction [[sodium arsenite results in increased abundance of Arsenic] inhibits the reaction [Glucose results in increased secretion of INS1 protein]] (PMID 39657381)
- sodium arsenite inhibits the reaction [Glucose results in increased secretion of INS1 protein] (PMID 16413591, 18597805)
- sodium arsenite promotes the reaction [Glucose results in increased secretion of INS1 protein] (PMID 10221768)
- sodium arsenite results in decreased expression of and results in decreased secretion of INS1 protein (PMID 32531573)
- [sodium arsenite results in increased abundance of Arsenic] inhibits the reaction [Glucose results in increased secretion of INS1 protein] (PMID 39657381)
- [sodium arsenite results in increased abundance of Arsenic] inhibits the reaction [Zinc deficiency results in increased expression of INS1 mRNA] (PMID 31542844)
- [sodium arsenite results in increased abundance of Arsenic] inhibits the reaction [Zinc deficiency results in increased secretion of INS1 protein] (PMID 31542844)
- [sodium arsenite results in increased abundance of Arsenic] which results in decreased expression of INS1 mRNA (PMID 31542844)
- [sodium arsenite results in increased abundance of Arsenic] which results in decreased secretion of INS1 protein (PMID 31542844, 39657381)
- Exenatide inhibits the reaction [[sodium arsenite results in increased abundance of Arsenic] which results in increased phosphorylation of IRS1 protein] (PMID 39657381)
- [sodium arsenite results in increased abundance of Arsenic] which results in increased phosphorylation of IRS1 protein (PMID 39657381)
